limonene degradation I (D-limonene) (MetaCyc pathway; reactions matched in BKMS-react)

- limonene-1,2-diol dehydrogenase (EC 1.1.1.297): (1S,2S,4R)-menth-8-ene-1,2-diol + NAD+ = (1S,4R)-1-hydroxymenth-8-en-2-one + NADH + H+
   note: natural substrates
   ids: KEGG R06399; MetaCyc RXN-9949; BRENDA BR48900
- limonene-1,2-epoxide hydrolase (EC 3.3.2.8): limonene-1,2-epoxide + H2O = limonene-1,2-diol
   note: Involved in the monoterpene degradation pathway of the actinomycete Rhodococcus erythropolis.  The enzyme hydrolyzes several alicyclic and 1-methyl-substituted epoxides, such as 1-methylcyclohexene oxide, indene oxide and cyclohexene oxide.  It differs from the previously described epoxide hydrolases (EC 3.3.2.3, EC 3.3.2.4, EC 3.3.2.6, and EC 3.3.2.7) as it is not inhibited by 2-bromo-4'-nitroacetophenone, diethyl pyrocarbonate, 4-fluorochalcone oxide or 1,10-phenanthroline.; natural substrates
   ids: KEGG R05784; MetaCyc 3.3.2.8-RXN,RXN-9412; BRENDA BS378705
- limonene 1,2-monooxygenase (EC 1.14.13.107): (R)-limonene + NADPH + H+ + O2 = 1,2-epoxymenth-8-ene + NADP+ + H2O
   note: natural substrates
   ids: KEGG R09393; MetaCyc RXN-9407; BRENDA BR49012
- limonene 1,2-monooxygenase (EC 1.14.13.107): (R)-limonene + NADH + H+ + O2 = 1,2-epoxymenth-8-ene + NAD+ + H2O
   note: natural substrates
   ids: KEGG R06398; MetaCyc RXN-9407_WOP; BRENDA BR49012_WOP
-  (EC 6.2.1): (3R)-3-isopropenyl-6-oxoheptanoate + coenzyme A + ATP = (3R)-3-isopropenyl-6-oxoheptanoyl-CoA + ADP + phosphate
   note: 3-isopropenyl-6-oxoheptanoyl-CoA synthetase   see R06515; natural substrates
   ids: KEGG R06396; MetaCyc RXN-9406
- no enzyme assigned; monocyclic monoterpene ketone monooxygenase (EC 1.14.13.105): (1S,4R)-1-Hydroxy-2-oxolimonene + NADPH + Oxygen + H+ <=> (4R)-7-Hydroxy-4-isopropenyl-7-methyl-2-oxo-oxepanone + NADP+ + H2O
   note: subsequently R09392; natural substrates
   ids: KEGG R06400; MetaCyc RXN-9415
-  (EC 1.1.98): (1S,2S,4R)-limonene-1,2-diol + mycofactocinone = (1S,4R)-1-hydroxymenth-8-en-2-one + mycofactocinol
   note: This reaction is different from EC 1.1.1.297, as it is caytalyzed by a |FRAME: CPLX-7608|, and does not require the presence of NAD+ |CITS: [10224006]|.; natural substrates
   ids: MetaCyc RXN-9410
-  (EC SPONTANEOUS); monocyclic monoterpene ketone monooxygenase (EC 1.14.13.105): (4R)-7-Hydroxy-4-isopropenyl-7-methyl-2-oxo-oxepanone <=> (3R)-3-Isopropenyl-6-oxoheptanoate
   note: spontaneous (following R06400); natural substrates
   ids: KEGG R09392; MetaCyc RXN-9417
Gene names in square brackets are Swiss-Prot proteins with that EC number.